MNXR178558: glucosyltransferase

Reaction: 3-glc-glc-medicagenic acid (MNXM484201) = CPD2GG-5240 (MNXM507084)
Not balanced or not checked.
Compounds:
- 3-glc-glc-medicagenic acid (MNXM484201; seedM:cpd28848)
- CPD2GG-5240 (MNXM507084; seedM:cpd28841)
EC numbers: 2.4.-.-

The same reaction in each source database:
- ModelSEED rxn28838 (glucosyltransferase; RXN2GG-6080.c): CPD2GG-5240 = 3-glc-glc-medicagenic acid
